SIK1 (salt-inducible kinase 1)
Signalling relations curated in SPIKE. Organism: Homo sapiens.

- Upstream: ATM regulates (effect not stated) SIK1 by phosphorylation [Matsuoka 2007, PMID 17525332]
- Interacts with: VAPA (IP) [PMID 16189514]; CRTC2 (Y2H) [PMID 16306228, 17145710]; YWHAZ (Y2H) [PMID 17145710]; YWHAE (Y2H) [PMID 17145710]